Non-canonical mechanisms whereby betaine inhibits IL-1B production
Betaine Inhibits Interleukin-1β Production and Release: Potential Mechanisms. Yaoyao Xia, et al. Front Immunol. 2018;9:2670. PMC6255979, Figure 2

Non-canonical mechanisms whereby betaine inhibits IL-1β production. (A) Caspase-8 plays a vital role in promoting NF-κB signaling, and also modulates pro-IL-1β cleavage at exactly the same site as caspase-1. Actually, FADD and caspase-8 control the transcriptional priming of the NLRP3 inflammasome via modulation of the NLRP3 and pro-IL-1β expression. Betaine inhibits IL-1β production by preventing the induction of caspase-8 activity/activation. (B) The triggering of dectin-1 promotes Syk-dependent formation of the CARD9-Bcl-10-MALT1 scaffold that induces NF-κB activation and IL-1β transcription; as well as the formation and activation of a MALT1-caspase-8-ASC complex that mediates the processing of pro-IL-1β. Betaine reduces IL-1β production through suppressing the formation and activation of MALT1-caspase-8-ASC complex. (C) Caspase-11 is also essential for the NLRP3 inflammasome activation culminating with IL-1β production. Mechanistically, LPS-activated caspase-11 induces plasma membrane channel pannexin-1 cleavage, leading to K+ efflux and ATP release that interacts with P2X7R to promote the activation of NLRP3. Interestingly, betaine reduces IL-1β production by increasing HO-1 expression to activate cGMP-PKG signaling pathway, which ameliorates the pannexin-1 channel activity. HO-1, heme oxygenase-1; PKG, protein kinase G.

Candidate Homo sapiens genes, from OCR of the figure and alias matching: CARD9, MALT1, NLRP3, FADD, IL1B
